MNXR193601: 11beta-hydroxysteroid dehydrogenase

Reaction: 11beta-hydroxy-5alpha-androstanedione + NADP(+) = H(+) + 5alpha-androstan-3,11,17-trione + NADPH
Mass and charge balanced.
Compounds:
- 11beta-hydroxy-5alpha-androstanedione (MNXM1132680; metacycM:CPD-23986), C19H28O3, charge 0, SMILES C[C@]12CCC(=O)C[C@@H]1CC[C@@H]1[C@@H]2[C@@H](O)C[C@]2(C)C(=O)CC[C@@H]12
- NADP(+) (MNXM5; chebi:58349), C21H25N7O17P3, charge -3, SMILES NC(=O)C1=CC=C[N+]([C@@H]2O[C@H](COP(=O)([O-])OP(=O)([O-])OC[C@H]3O[C@@H](N4C=NC5=C4N=CN=C5N)[C@H](OP(=O)([O-])[O-])[C@@H]3O)[C@@H](O)[C@H]2O)=C1
- H(+) (MNXM1; mnx:PROTON), H, charge 1, SMILES [H+]
- 5alpha-androstan-3,11,17-trione (MNXM38334; chebi:34463), C19H26O3, charge 0, SMILES C[C@]12CCC(=O)C[C@@H]1CC[C@@H]1[C@@H]2C(=O)C[C@]2(C)C(=O)CC[C@@H]12
- NADPH (MNXM738702; chebi:57783), C21H26N7O17P3, charge -4, SMILES NC(=O)C1=CN([C@@H]2O[C@H](COP(=O)([O-])OP(=O)([O-])OC[C@H]3O[C@@H](N4C=NC5=C4N=CN=C5N)[C@H](OP(=O)([O-])[O-])[C@@H]3O)[C@@H](O)[C@H]2O)C=CC1
EC numbers: 1.1.1.146 (11beta-hydroxysteroid dehydrogenase)

The same reaction in each source database:
- MetaCyc RXN-22008: 11beta-hydroxy-5alpha-androstanedione + NADP+ => 11-oxo-5alpha-androstanedione + NADPH + H+
